Pathway figure: The Effect of pstS and phoB on Quorum Sensing and Swarming Motility in Pseudomonas aeruginosa
Paper: The Effect of pstS and phoB on Quorum Sensing and Swarming Motility in Pseudomonas aeruginosa . Inna Blus-Kadosh, et al. PLoS One. 2013;8(9):e74444. PMC3762822, F6

Caption: . Model of the regulatory pathway leading to swarming under phosphate depletion.
